Pathway: fatty acid biosynthesis
Organism: Shewanella baltica (strain OS223)

Class: Lipid metabolism

Member: 3-hydroxydecanoyl-[acyl-carrier-protein] dehydratase, gene fabA (Sbal223_1779), UniProt B8E711, EC 4.2.1.59, 5.3.3.14
  a (3R)-hydroxyacyl-[ACP] = a (2E)-enoyl-[ACP] + H2O [RHEA:13097]
  (3R)-hydroxydecanoyl-[ACP] = (2E)-decenoyl-[ACP] + H2O [RHEA:41860]
  (2E)-decenoyl-[ACP] = (3Z)-decenoyl-[ACP] [RHEA:23568]
  Location: Cytoplasm
  Evidence for the pathway: by sequence model
Member: Enoyl-[acyl-carrier-protein] reductase [NADH], gene fabV (Sbal223_2744), UniProt B8E5E3, EC 1.3.1.9
  a 2,3-saturated acyl-[ACP] + NAD(+) = a (2E)-enoyl-[ACP] + NADH + H(+) [RHEA:10240]
  Function: Involved in the final reduction of the elongation cycle of fatty acid synthesis (FAS II). Catalyzes the reduction of a carbon-carbon double bond in an enoyl moiety that is covalently linked to an acyl carrier protein (ACP).
  Evidence for the pathway: by sequence model
